Left side:
- prostaglandin F2alpha [prostaglandin F2α(1−)] (inside): CHEBI:57404; formula C20H33O5, charge -1; SMILES CCCCC[C@H](O)/C=C/[C@@H]1[C@@H](C/C=C\CCCC(=O)[O-])[C@@H](O)C[C@H]1O
- ATP [ATP(4−)]: CHEBI:30616; formula C10H12N5O13P3, charge -4; SMILES Nc1ncnc2c1ncn2[C@@H]1O[C@H](COP(=O)([O-])OP(=O)([O-])OP(=O)([O-])[O-])[C@@H](O)[C@H]1O
- H2O [water]: CHEBI:15377; formula H2O, charge 0; SMILES O
Right side:
- prostaglandin F2alpha [prostaglandin F2α(1−)] (outside): CHEBI:57404; formula C20H33O5, charge -1; SMILES CCCCC[C@H](O)/C=C/[C@@H]1[C@@H](C/C=C\CCCC(=O)[O-])[C@@H](O)C[C@H]1O
- ADP [ADP(3−)]: CHEBI:456216; formula C10H12N5O10P2, charge -3; SMILES Nc1ncnc2c1ncn2[C@@H]1O[C@H](COP(=O)([O-])OP(=O)([O-])[O-])[C@@H](O)[C@H]1O
- phosphate [hydrogenphosphate]: CHEBI:43474; formula HO4P, charge -2; SMILES O=P([O-])([O-])O
- H(+) [hydron]: CHEBI:15378; formula H, charge 1; SMILES [H+]
Reaction SMILES (left to right): CCCCC[C@H](O)/C=C/[C@@H]1[C@@H](C/C=C\CCCC(=O)[O-])[C@@H](O)C[C@H]1O.NC1=NC=NC2=C1N=CN2[C@@H]1O[C@H](COP(=O)([O-])OP(=O)([O-])OP(=O)([O-])[O-])[C@@H](O)[C@H]1O.[H]O[H]>>CCCCC[C@H](O)/C=C/[C@@H]1[C@@H](C/C=C\CCCC(=O)[O-])[C@@H](O)C[C@H]1O.NC1=NC=NC2=C1N=CN2[C@@H]1O[C@H](COP(=O)([O-])OP(=O)([O-])[O-])[C@@H](O)[C@H]1O.O=P([O-])([O-])O.[H+]
Status: approved, transport across a membrane, chemically balanced.

Literature: PMID:25275481, PMID:16280858

These participants make up RHEA:87119: prostaglandin F2alpha(in) + ATP + H2O = prostaglandin F2alpha(out) + ADP + phosphate + H(+)
